Gpr150
Organism: Mus musculus
Protein name: Probable G protein-coupled receptor 150

Ligands in cell-cell communication lists:
1. Adcyap1 (Pituitary adenylate cyclase-activating polypeptide): listed by NicheNet v1; predicted
2. Adm (Pro-adrenomedullin): listed by NicheNet v1; predicted
3. Adm2 (Protein ADM2): listed by NicheNet v1; predicted
4. Avp (Vasopressin-neurophysin 2-copeptin): listed by NicheNet v1; predicted
5. Calca (Calcitonin gene-related peptide 1): listed by NicheNet v1; predicted
6. Calcb (Calcitonin gene-related peptide 2): listed by NicheNet v1; predicted
7. Cga (Glycoprotein hormones alpha chain): listed by NicheNet v1; predicted
8. Crh (Corticotropin-releasing hormone): listed by NicheNet v1; predicted
9. Fshb (Follitropin subunit beta): listed by NicheNet v1; predicted
10. Gcg (Pro-glucagon): listed by NicheNet v1; predicted
11. Ghrh (Somatoliberin): listed by NicheNet v1; predicted
12. Gip (Gastric inhibitory polypeptide): listed by NicheNet v1; predicted
13. Iapp (Islet amyloid polypeptide): listed by NicheNet v1; predicted
14. Insl3 (Insulin-like 3): listed by NicheNet v1; predicted
15. Lhb (Lutropin subunit beta): listed by NicheNet v1; predicted
16. Pomc (Pro-opiomelanocortin): listed by NicheNet v1; predicted
17. Pth (Parathyroid hormone): listed by NicheNet v1; predicted
18. Pthlh (Parathyroid hormone-related protein): listed by NicheNet v1; predicted
19. Rln1 (Prorelaxin 1): listed by NicheNet v1; predicted
20. Rln3 (Relaxin-3): listed by NicheNet v1; predicted
21. Sct (Secretin): listed by NicheNet v1; predicted
22. Tshb (Thyrotropin subunit beta): listed by NicheNet v1; predicted
23. Vip (VIP peptides): listed by NicheNet v1; predicted